Pathway figure: Conversion of ω6 and ω3 series PUFA by metabolic enzymes and interaction with de novo fatty acid synthesis
Paper: Polyunsaturated fatty acid metabolism in prostate cancer. Isabelle M. Berquin, et al. Cancer Metastasis Rev. ;30(0):10.1007/s10555-011-9299-7. PMC3865857, F1
Possible Homo sapiens genes, matched automatically to the figure's text: FADS2, TECR, ELOVL5, MLYCD, FASN, FADS1, MT-CO2, MT-CO1, ELOVL2, SCD

Caption: Conversion of ω6 and ω3 series PUFA by metabolic enzymes and interaction with de novo fatty acid synthesis. The main dietary ω6 and ω3 PUFA (LA, 18:2 n-6 and αLNA, 18:3 n-3) undergo a series of desaturation (FADS2, FADS1) and elongation (ELOVL5, KAR, HACD, TECR) steps converting them to AA and EPA, respectively. The in vitro conversion rates of these enzymatic steps are indicated as percent of product formed from 150 nmol substrate incubated with 5 mg of rat liver microsomal protein for 3 min []. Long-chain PUFA are converted to prostaglandins (PG) and thromboxanes (TX) by cyclooxygenases (COX1–2) or to leukotrienes (LT) and hydroxyeicosatetraenoic acids (HETE) by lipoxygenases (LOX). EPA can be further elongated and desaturated to DHA in a pathway involving β-oxidation in the peroxisome. In the presence of aspirin, COX2 metabolizes EPA and DHA to resolvins. The various products play important roles in inflammation, cell proliferation and apoptosis, and angiogenesis. In the de novo lipid synthesis pathway, acetyl-CoA and malonyl-CoA can be interconverted by acetyl-CoA carboxylase (ACC1) and malonyl-CoA decarboxylase (MLYCD). Acetyl-CoA and malonyl-CoA are used as substrates by fatty acid synthase (FASN) to generate long-chain saturated fatty acids, which can be elongated further (ELOVL6) or desaturated (SCD) to form monounsaturated fatty acids. Malonyl-CoA is also required for elongation of ω6 and ω3 PUFA
